Pathway figure: Schematic representation illustrating the mechanism of action of erianin in lung cancer
Paper: Erianin inhibits the proliferation of lung cancer cells by suppressing mTOR activation and disrupting pyrimidine metabolism. Lili Yan, et al. Cancer Biol Med. 2025 Feb 15;22(2). PMC11899589, F7
Text mining of the figure suggests these Homo sapiens genes: MTOR, CAD, DHODH

Caption: Schematic representation illustrating the mechanism of action of erianin in lung cancer. Pyrimidine biosynthesis, a process essential for DNA and RNA synthesis, has a crucial role in regulating cellular growth. The initial steps of this biosynthetic pathway are catalyzed by the enzyme complex, CAD, comprised of carbamoyl-phosphate synthetase, aspartate transcarbamylase, and dihydroorotase. CAD activation is mediated by the mammalian target of rapamycin (mTOR) through S6K-mediated phosphorylation. This activation promotes pyrimidine biosynthesis and supports cell cycle progression by facilitating the formation of dihydroorotate, the first committed intermediate in the pathway. The early stages of pyrimidine biosynthesis depend on essential substrates, including HCO₃⁻ (bicarbonate) and aspartate. A critical subsequent step in the pathway involves dihydroorotate dehydrogenase (DHODH), a rate-limiting enzyme that catalyzes the oxidation of dihydroorotate to orotate. This reaction is facilitated by the co-factor, flavin mononucleotide (FMN), which is reduced to FMNH₂ as it accepts electrons during the oxidation process. Inhibition of DHODH disrupts pyrimidine metabolism, leading to oxidative stress, nucleotide depletion, and an increased susceptibility to ferroptosis, highlighting a functional link between pyrimidine metabolism and ferroptosis. Erianin was identified as a molecular inhibitor of mTOR signaling in lung cancer. By suppressing mTOR phosphorylation, erianin impairs the activation of downstream effectors, including S6K and CAD. Consequently, erianin disrupts pyrimidine biosynthesis, leading to impaired nucleotide production and the inhibition of cell growth and proliferation. The dashed arrow in the schematic representation indicates that the pathway involves multiple intermediate reactions or multi-step processes, rather than a single direct enzymatic reaction
